Regulon: ganR regulon
Species: Bacillus subtilis subsp. subtilis str. 168
Database: Abasy Atlas
Regulator gene: BSU34170, transcriptional regulator of the galactan degradation operon (GanR / beta-1,4-galactobiose)

Repressed targets (6):
- ganR (BSU34170), HTH-type transcriptional regulator GanR: weak evidence
- ganP (BSU34150), arabinogalactan oligomer transport system permease protein GanP: weak evidence
- ganQ (BSU34140), arabinogalactan oligomer transport system permease protein GanQ: weak evidence
- ganB (BSU34120), arabinogalactan endo-1,4-beta-galactosidase: weak evidence
- ganA (BSU34130), arabinogalactan type I oligomer exo-hydrolase: weak evidence
- cycB (BSU34160), cyclodextrin-binding protein: weak evidence
